Glycan: (Gal)3 (GalNAc)2 (GlcNAc)1 (Neu5Ac)1
KEGG glycan G01851

## Properties
* Mass: 1405.3
* Composition: (Gal)3 (GalNAc)2 (GlcNAc)1 (Neu5Ac)1
